# TUBB6
Type: protein
Organism: Homo sapiens
Identifier: Q9BUF5
Protein name: Tubulin beta-6 chain

Curated causal relations that act on it:
1. NUMA1 (Nuclear mitotic apparatus protein 1) up-regulates TUBB6 by binding.
  Evidence (PMID 11956313; Homo sapiens): Direct binding of numa to tubulin is mediated by a novel sequence motif in the tail domain that bundles and stabilizes microtubules.